Kcna1 (MGI:MGI:96654)
GO-CAM causal activity model. Organism: Mus musculus.

Other statements:
- Kcna1 (located in cell surface) [PMID 23836929]
- Kcna1 (located in dendrite) [PMID 23836929]
- Kcna1 (located in juxtaparanode region of axon (part of CNS neuron (sensu Vertebrata); part of cerebellum)) [PMID 18760366]
- Kcna1 (located in juxtaparanode region of axon (part of CNS neuron (sensu Vertebrata); part of hippocampus)) [PMID 18760366]
- Kcna1 (located in juxtaparanode region of axon (part of CNS neuron (sensu Vertebrata); part of retrohippocampal cortex)) [PMID 18760366]
- Kcna1 (located in juxtaparanode region of axon (part of main olfactory bulb; part of CNS neuron (sensu Vertebrata))) [PMID 18760366]
- Kcna1 (located in neuronal cell body) [PMID 23836929]